# Glycogenesis
Organism: Homo sapiens
SIGNOR pathway: SIGNOR-G

Glycogenesis is the process of glycogen synthesis. Glycogen is a polymer of glucose residues that is linked by α-1,4 and α-1,6 glycosidic bonds. Glycogenin initiates the process by self glycosylation of a short 8–12 glucose oligosaccharide primer. Glycogen synthase (GYS) utilises UDP-glucose as the glucosyl donor and elongates the glucose oligossacharide primer. Glycogen branching enzyme 1 (GBE1) generates α-1,6-glucosidic branches from α-1,4-linked glucose chains, to increase solubility of the glycogen polymer.

Causal relations, from stimulus to outcome:
Glycogenin (protein family: GYG2, GYG1) is a component of α-D-glucosyl-glycogenin (complex).
  Evidence (PMID 22160680; Homo sapiens): Glycogenin initiates the synthesis of a maltosaccharide chain covalently attached to itself on Tyr195 via a stepwise glucosylation reaction, priming glycogen synthesis.

UDP-alpha-D-glucose(2-) (chemical) is a component of α-D-glucosyl-glycogenin (complex).
  Evidence (PMID 22160681; Homo sapiens): Glycogenin initiates the synthesis of a maltosaccharide chain covalently attached to itself on Tyr195 via a stepwise glucosylation reaction, priming glycogen synthesis.

α-D-glucose (small molecule) [extracellular] up-regulates the quantity of alpha-D-glucose 6-phosphate(2-) (small molecule) as its precursor.
  Evidence (PMID 16051738; Homo sapiens): Hexokinase catalyzes the phosphorylation of glucose to G6P, using ATP as a phosphoryl donor.

UTP(4-) (small molecule) up-regulates the quantity of UDP-alpha-D-glucose(2-) (chemical) as its precursor.
  Evidence (PMID 8631325; Homo sapiens): UDP-Glc pyrophosphorylase (EC 2.7.7.9) catalyses the interconversion of MgUTP plus Glc1P and UDP-Glc plus MgPPi.

GYS1 (Glycogen [starch] synthase, muscle) up-regulates the quantity of α-D-glucosyl-glycogenin (complex) by chemical modification.
  Evidence (PMID 26882899; Homo sapiens): Glycogenin initiates the first step of glycogen synthesis by self glycosylation of a short 8–12 glucose oligosaccharide primer. Glycogen synthase (GYS) elongates the glucose oligossacharide primer, which utilises UDP-glucose as the glucosyl donor.

PGM1 (Phosphoglucomutase-1) up-regulates the quantity of alpha-D-glucose 1-phosphate(2-) (small molecule) by chemical modification.
  Evidence (PMID 32898648; Homo sapiens): Human PGM1 deficiency is an inborn error of metabolism (OMIM: 614921), affecting cellular glucose homeostasis, the storage of glucose as glycogen, and the N-glycosylation of proteins. Like other PGM enzymes, the human protein catalyzes the Mg2+-dependent interconversion of glucose 1-phosphate (G1P) and glucose 6-phosphate (G6P).

GYS2 (Glycogen [starch] synthase, liver) up-regulates the quantity of α-D-glucosyl-glycogenin (complex) by chemical modification.
  Evidence (PMID 26882899; Homo sapiens): Glycogenin initiates the first step of glycogen synthesis by self glycosylation of a short 8–12 glucose oligosaccharide primer. Glycogen synthase (GYS) elongates the glucose oligossacharide primer, which utilises UDP-glucose as the glucosyl donor.

GBE1 (1,4-alpha-glucan-branching enzyme) up-regulates the quantity of glycogen (small molecule) by chemical modification.
  Evidence (PMID 26199317; Homo sapiens): Glycogen branching enzyme 1 (GBE1) plays an essential role in glycogen biosynthesis by generating α-1,6-glucosidic branches from α-1,4-linked glucose chains, to increase solubility of the glycogen polymer. In eukaryotes, glycogenin (EC 2.4.1.186) initiates the synthesis of the linear glucan chain (2), which is elongated by glycogen synthase (GYS, EC 2.4.1.11) (3), functioning in concert with glycogen branching enzyme (GBE, EC 2.4.1.18) to introduce side chains

UGP2 (UTP--glucose-1-phosphate uridylyltransferase) up-regulates the quantity of UDP-alpha-D-glucose(2-) (chemical) by chemical modification.
  Evidence (PMID 8631325; Homo sapiens): UDP-Glc pyrophosphorylase (EC 2.7.7.9) catalyses the interconversion of MgUTP plus Glc1P and UDP-Glc plus MgPPi.

PGM2 (Phosphopentomutase) up-regulates the quantity of alpha-D-glucose 1-phosphate(2-) (small molecule) by chemical modification.
  Evidence (PMID 32898648; Homo sapiens): Human PGM1 deficiency is an inborn error of metabolism (OMIM: 614921), affecting cellular glucose homeostasis, the storage of glucose as glycogen, and the N-glycosylation of proteins. Like other PGM enzymes, the human protein catalyzes the Mg2+-dependent interconversion of glucose 1-phosphate (G1P) and glucose 6-phosphate (G6P).

Hexokinase (protein family: HK1, GCK, HK2, HK3) up-regulates the quantity of alpha-D-glucose 6-phosphate(2-) (small molecule) by chemical modification.
  Evidence (PMID 16051738; Homo sapiens): Hexokinase catalyzes the phosphorylation of glucose to G6P, using ATP as a phosphoryl donor.

PYG (protein family: PYGL, PYGB, PYGM) up-regulates the quantity of alpha-D-glucose 1-phosphate(2-) (small molecule) by chemical modification.
  Evidence (PMID 3346228; Homo sapiens): Mammalian glycogen phosphorylases are found in at least three isozymic forms that can be distinguished by functional and structural properties as well as by the tissues in which they are preferentially expressed […] Each phosphorylase isozyme fulfills different physiological requirements even though all forms of the enzyme catalyze the same reaction, the phosphorolysis of glycogen to yield glucose 1-phosphate.

Gluconeogenesis (phenotype) up-regulates α-D-glucose (small molecule) [extracellular].
  Evidence (PMID 12093795; Homo sapiens): Glucose-6-phosphatase (G6Pase,1 EC 3.1.3.9), a key enzyme in glucose homeostasis, catalyzes the hydrolysis of glucose 6-phosphate (G6P) to glucose and phosphate, the terminal steps in gluconeogenesis and glycogenolysis

glycogen (small molecule) up-regulates the quantity of alpha-D-glucose 1-phosphate(2-) (small molecule) as its precursor.
  Evidence (PMID 3346228; Homo sapiens): Mammalian glycogen phosphorylases are found in at least three isozymic forms that can be distinguished by functional and structural properties as well as by the tissues in which they are preferentially expressed […] Each phosphorylase isozyme fulfills different physiological requirements even though all forms of the enzyme catalyze the same reaction, the phosphorolysis of glycogen to yield glucose 1-phosphate.

alpha-D-glucose 6-phosphate(2-) (small molecule) up-regulates the quantity of alpha-D-glucose 1-phosphate(2-) (small molecule) as its precursor.
  Evidence (PMID 32898648; Homo sapiens): Human PGM1 deficiency is an inborn error of metabolism (OMIM: 614921), affecting cellular glucose homeostasis, the storage of glucose as glycogen, and the N-glycosylation of proteins. Like other PGM enzymes, the human protein catalyzes the Mg2+-dependent interconversion of glucose 1-phosphate (G1P) and glucose 6-phosphate (G6P).

alpha-D-glucose 1-phosphate(2-) (small molecule) up-regulates the quantity of UDP-alpha-D-glucose(2-) (chemical) as its precursor.
  Evidence (PMID 8631325; Homo sapiens): UDP-Glc pyrophosphorylase (EC 2.7.7.9) catalyses the interconversion of MgUTP plus Glc1P and UDP-Glc plus MgPPi.

UDP-alpha-D-glucose(2-) (chemical) up-regulates the quantity of α-D-glucosyl-glycogenin (complex) as its precursor.
  Evidence (PMID 26882899; Homo sapiens): Glycogenin initiates the first step of glycogen synthesis by self glycosylation of a short 8–12 glucose oligosaccharide primer. Glycogen synthase (GYS) elongates the glucose oligossacharide primer, which utilises UDP-glucose as the glucosyl donor.

α-D-glucosyl-glycogenin (complex: UDP-alpha-D-glucose(2-), Glycogenin) up-regulates the quantity of glycogen (small molecule) as its precursor.
  Evidence (PMID 26199317; Homo sapiens): Glycogen branching enzyme 1 (GBE1) plays an essential role in glycogen biosynthesis by generating α-1,6-glucosidic branches from α-1,4-linked glucose chains, to increase solubility of the glycogen polymer. In eukaryotes, glycogenin (EC 2.4.1.186) initiates the synthesis of the linear glucan chain (2), which is elongated by glycogen synthase (GYS, EC 2.4.1.11) (3), functioning in concert with glycogen branching enzyme (GBE, EC 2.4.1.18) to introduce side chains

Genes: GBE1, GCK, GYG1, GYG2, GYS1, GYS2, HK1, HK2, HK3, PGM1, PGM2, PYGB, PYGL, PYGM, UGP2